Pathway figure: Flux distributions simulated with lMOMA for the mevalonate mutant (A) and the acetate mutant (B) using the improved flux distribution as the reference
Paper: Improving the flux distributions simulated with genome-scale metabolic models of Saccharomyces cerevisiae. Rui Pereira, et al. Metab Eng Commun. 2016 Dec;3:153-163. PMC5779720, F4
Possible Homo sapiens genes, matched automatically to the figure's text: PC, PDC, MAL, CIT, SUCO

Caption: Flux distributions simulated with lMOMA for the mevalonate mutant (A) and the acetate mutant (B) using the improved flux distribution as the reference. The wild-type flux values are shown in green, the mutant values are shown in red and the knock-outs are signalled by a red cross. The flux values shown are normalized to a glucose uptake rate of 100 arbitrary units. Reactions: ACONT- aconitase, ADE3- cytosolic C1-tetrahydrofolate synthase, AKGD- alpha-ketoglutarate dehydrogenase, ALD- aldehyde dehydrogenase, CSm- citrate synthase, FBA- fructose 1,6-bisphosphate aldolase, FUM- fumarase, GAPD- glyceraldehyde-3-phosphate dehydrogenase, GDH1/3- NADP+-dependent glutamate dehydrogenase, GDH2- NAD+-dependent glutamate dehydrogenase, GND- 6-phosphogluconate dehydrogenase, HEX- hexokinase, HMG1- HMG-CoA reductase, ICD- mitochondrial isocitrate dehydrogenase, ICL- isocitrate lyase, IDP2- cytosolic NADP-specific isocitrate dehydrogenase, MALS- malate synthase, MDH- mitochondrial malate dehydrogenase, ME- mitochondrial malic enzyme, MTD1- NAD-dependent 5,10-methylenetetrahydrafolate dehydrogenase, PDC- pyruvate decarboxylase, PDH- pyruvate dehydrogenase, PFK- phosphofructokinase, PGI- phosphoglucose isomerase, PGK- 3-phosphoglycerate kinase, PGMT- phosphoglucomutase, PP3- sum of the non-oxidative reactions of the pentose phosphate pathway producing glyceraldehyde-3-phosphate, PP6- sum of the non-oxidative reactions of the pentose phosphate pathway producing fructose-6-phosphate, PYC- pyruvate carboxylase, PYK- pyruvate kinase, SUCD- succinate dehydrogenase, SUCOAS- succinyl-CoA ligase, THRS- threonine synthase, TPI- triose phosphate isomerase; Metabolites: 13dPG- 1,3-diphosphoglycerate, 3PG- 3-phosphoglycerate, AcCoA- acetyl-CoA, Akg- 2-oxoglutarate, Cit- citrate, DHAP- dihydroxyacetone-phosphate, Fum- fumarate, G3P- glyceraldehyde-3-phosphate, Glx- glyoxylate, Icit- isocitrate, HMGCoa- 3-hydroxy-3-methylglutaryl-CoA, Mal - L-malate, Oaa- oxaloacetate, Succ- succinate, SucCoa- succinyl-CoA. (For interpretation of the references to color in this figure legend, the reader is referred to the web version of this article.)
